EC 1.14.13.247: stachydrine N-demethylase

Other names: L-proline betaine N-demethylase
Class: Oxidoreductases (EC 1.-.-.-) > Acting on paired donors, with incorporation or reduction of molecular oxygen. The oxygen incorporated need not be derived from O2 (EC 1.14.-.-) > With NADH or NADPH as one donor, and incorporation of one atom of oxygen (EC 1.14.13.-)
Reaction catalysed:
- L-proline betaine + NADPH + O2 + H(+) = N-methyl-L-proline + formaldehyde + NADP(+) + H2O
- L-proline betaine + NADH + O2 + H(+) = N-methyl-L-proline + formaldehyde + NAD(+) + H2O
Rhea reactions: L-proline betaine + NADPH + O2 + H(+) = N-methyl-L-proline + formaldehyde + NADP(+) + H2O (RHEA:19357); L-proline betaine + NADH + O2 + H(+) = N-methyl-L-proline + formaldehyde + NAD(+) + H2O (RHEA:61616)
Comments:
- The enzyme, characterized from the bacterium Sinorhizobium meliloti 1021, consists of three different types of subunits.
- The catalytic unit contains a Rieske [2Fe-2S] iron-sulfur cluster, and catalyzes the monooxygenation of a methyl group.
- The resulting N-methoxyl group is unstable and decomposes spontaneously to form formaldehyde.
- The other subunits are involved in the transfer of electrons from NAD(P)H to the catalytic subunit.
Cofactors recorded on its proteins: [2Fe-2S] cluster (1), Fe cation (1)

Swiss-Prot proteins (1 in 1 organisms):
- Rhizobium meliloti (strain 1021) (Ensifer meliloti) (Sinorhizobium meliloti): stc2 (Q92ZP9)
